Pb (cpd04097) in ModelSEED biochemistry

formula Pb, charge 2, mass 207.0; SMILES [Pb+2]; InChIKey RVPVRDXYQKGNMQ-UHFFFAOYSA-N

Synonyms: LEAD (II) ION; Lead, ion (Pb2+); Pb(2+); Pb2+; PbII; lead(2+); lead(2+) ion; lead(II)

MetaCyc PB+2; ChEBI 49807

Formed in:
- H2O [inside] + ATP [inside] + Pb [inside] => ADP [inside] + Phosphate [inside] + H+ [inside] + Pb [outside] (rxn10344)
- H+ [outside] + Pb [inside] <=> H+ [inside] + Pb [outside] (rxn58843)